Pathway figure: Proposed cellular pathway of JS-K on Taxol-induced cell apoptosis in prostate cancer cells
Paper: JS-K enhances chemosensitivity of prostate cancer cells to Taxol via reactive oxygen species activation. Mingning Qiu, et al. Oncol Lett. 2019 Jan;17(1):757-764. PMC6312932, F5

Caption: Proposed cellular pathway of JS-K on Taxol-induced cell apoptosis in prostate cancer cells. JS-K promoted Taxol-induced prostate cancer cell apoptosis via the activation of caspase-3/7 and caspase-9 and suppression of ATP and GSH/GSSG ratio. The production of ROS induced by Taxol increased, which eventually led to apoptosis. ATP, adenosine triphosphate; GSH, reduced glutathione; GSSG, oxidized glutathione; ROS, reactive oxygen species; Bcl-2, B-cell lymphoma 2; Bax, Bcl-2-associated X protein.
